NSAIDs inhibit PGE2-induced tumorigenesis through targeting multiple downstream signaling pathways of PGE2
COX inhibitors directly alter gene expression: role in cancer prevention?. Xingya Wang, et al. Cancer Metastasis Rev. ;30(0):641-657. PMC4772904, Fig. 1

NSAIDs inhibit PGE2-induced tumorigenesis through targeting multiple downstream signaling pathways of PGE2. PGE2 exerts its biological activity by binding to EP receptors EP1, EP2, EP3, and EP4. The EP receptor signaling pathways control cell proliferation, invasion, apoptosis, and angiogenesis. The EP2/4 receptors are G protein-coupled receptors. PGE2 can activate the PKA signaling pathway mediating many of pro-tumorigenic activities. The PKA pathway phosphorylates GSK-3, thereby altering the APC/β-catenin/TCF pathway, which regulates cell proliferation, angiogenesis, and apoptosis. PGE2 can also transactivate the EGF receptor and activate MAP kinase ERK1/2 pathway that induce proliferation and/or PI3K-ATK signaling pathway and thus transactivate the PPARδ cascade and induce transcriptional regulation of genes promoting cell survival, invasion and angiogenesis

Text mining of the figure suggests these Homo sapiens genes: MT-CO1, CTNNB1, GSK3B, EGFR
